Ikbkg: innate immunity interactions
Curated in InnateDB. Organism: Mus musculus.

Chuk interacts with Ikbkg (physical association). coimmunoprecipitation, fibroblast, PMID 16613850; coimmunoprecipitation, PMID 15071597
Complex of 10 interactors (physical association). anti bait coimmunoprecipitation, macrophage, bone marrow, PMID 19898473
Complex of 3 interactors (physical association). anti bait coimmunoprecipitation, macrophage, ascites, PMID 21703539
Complex of 3 interactors (physical association). anti bait coimmunoprecipitation, macrophage, bone marrow, PMID 21552281
Complex of 3 interactors (physical association). anti tag coimmunoprecipitation, fibroblast, kidney cell line, PMID 11470788
Complex of 3 interactors (physical association). coimmunoprecipitation, fibroblast, PMID 16613850
Complex of 4 interactors (physical association). anti bait coimmunoprecipitation, macrophage, ascites, PMID 21703539
Complex of 4 interactors (physical association). anti bait coimmunoprecipitation, macrophage, bone marrow, PMID 21552281
Complex of 5 interactors (physical association). anti bait coimmunoprecipitation, B cell, B-lymphoma cell line, PMID 20614026
Complex of 5 interactors (physical association). anti bait coimmunoprecipitation, macrophage, ascites, PMID 21949249
Complex of 6 interactors (physical association). anti bait coimmunoprecipitation, macrophage, ascites, PMID 21949249
Complex of 8 interactors (physical association). anti bait coimmunoprecipitation, macrophage, bone marrow, PMID 19898473
Complex of 8 interactors (physical association). coimmunoprecipitation, B cell, splenocyte, PMID 18635759
Complex of 9 interactors (physical association). coimmunoprecipitation, B cell, splenocyte, PMID 18635759
Deubiquitination reaction involving TNFAIP3 and Ikbkg (deubiquitination; TNFAIP3 as enzyme, Ikbkg as enzyme target). enzymatic study, embryonic kidney cell line, PMID 16684768
IKBKB physically interacts with Ikbkg (physical interaction). anti tag coimmunoprecipitation, kidney cell line, PMID 15572679
Ikbkb physically interacts with Ikbkg (physical interaction). coimmunoprecipitation, fibroblast, PMID 16613850; enzymatic study, PMID 21606193
Ikbkg interacts with Akt1 (physical association). anti bait coimmunoprecipitation, dendritic cell, bone marrow, PMID 17660512
Ikbkg interacts with Ikbkb (physical association). molecular sieving, PMID 18216269; affinity chromatography technology, PMID 21606193; anti bait coimmunoprecipitation, Embryonic fibroblast, PMID 18266467; affinity chromatography technology, PMID 12808104; affinity chromatography technology, PMID 16378096; affinity chromatography technology, PMID 10748240; anti bait coimmunoprecipitation, PMID 20404153; affinity chromatography technology, PMID 23825957; affinity chromatography technology, PMID 23871670; affinity chromatography technology, PMID 24240172; anti bait coimmunoprecipitation, PMID 16306937; pull down, PMID 20211142
Ikbkg interacts with Tank (physical association). anti bait coimmunoprecipitation, fibroblast, embryo, PMID 21419663
Ikbkg interacts with Tnfrsf1a (physical association). coimmunoprecipitation, embryonic fibroblast cell line, PMID 17702576; coimmunoprecipitation, embryonic fibroblast cell line, PMID 19150425; affinity chromatography technology, PMID 16547522
Ikbkg physically interacts with CHUK (physical interaction). two hybrid, PMID 16684768
Ikbkg physically interacts with Tnfrsf1a (physical interaction). coimmunoprecipitation, fibroblast, PMID 10795740
Phosphorylation of NFKBIA by Ikbkg (phosphorylation; Ikbkg as enzyme, NFKBIA as enzyme target). in-gel kinase assay, embryonic fibroblast cell line, PMID 11479302
Prkcq interacts with Ikbkg (physical association). coimmunoprecipitation, T cell, spleen, PMID 18227156
RIPK2 physically interacts with Ikbkg (physical interaction). anti tag coimmunoprecipitation, fibroblast, embryonic fibroblast cell line, PMID 18079694
Ripk1 physically interacts with Ikbkg (physical interaction). coimmunoprecipitation, embryonic fibroblast cell line, PMID 11479302
TNFAIP3 physically interacts with Ikbkg (physical interaction). anti tag coimmunoprecipitation, embryonic kidney cell line, PMID 16684768
TNIP1 physically interacts with Ikbkg (physical interaction). two hybrid, PMID 16684768; anti tag coimmunoprecipitation, embryonic kidney cell line, PMID 16684768; pull down, PMID 16684768